Glycan: (Gal)2 (GlcNAc)4 (LFuc)3 (Man)2 (Asn)1
KEGG glycan G04298

## Properties
* Mass: 1899.8 (Asn)
* Composition: (Gal)2 (GlcNAc)4 (LFuc)3 (Man)2 (Asn)1

## Cross-references
* CCSD
* GlyTouCan: G21672MV
* JCGGDB: JCGG-STR029193
